Organism: Rhizobiales
Source: RegPrecise 3
Regulator type: Transcription factor
Regulation mode: repressor
Genomes: Mesorhizobium loti MAFF303099 (13 genes); Rhizobium sp. NGR234 (11 genes); Brucella melitensis 16M (7 genes); Agrobacterium tumefaciens str. C58 (Cereon) (17 genes); Rhizobium leguminosarum bv. viciae 3841 (12 genes); Bradyrhizobium japonicum USDA 110 (8 genes); Mesorhizobium sp. BNC1 (8 genes); Sinorhizobium meliloti 1021 (18 genes); Bradyrhizobium sp. BTAi1 (8 genes); Rhizobium etli CFN 42 (7 genes)
Most common sites: TAGTTCCATATACAACCA, TGGTTGTATATGGAACTA, AACATGTATATACATAAT, ATTATGTATATACATGTT, TATATGTCTAGACATATA, CGTTTGTATATGCTTGTA

Regulated gene orthologs, most conserved first:
- hutC (Histidine utilization repressor, GntR family): 10 of 10 genomes (mlr7110, NGR_c27380, BMEII0370, Atu0160, pRL100361, blr6245, Meso_2976, SMc00674, BBta_6454, RHE_PE00075)
- hutF (Formiminoglutamic iminohydrolase (EC 3.5.3.13)): 10 of 10 genomes (mll8318, NGR_c27390, BMEII0369, Atu3935, pRL110207, blr6244, Meso_2987, SMc00673, BBta_6453, RHE_PE00074)
- hutI (Imidazolonepropionase (EC 3.5.2.7)): 9 of 10 genomes (mlr8319, NGR_b13270, BMEII0368, Atu3934, pRL110206, bll6243, Meso_2986, BBta_6452, RHE_PE00073)
- hutH (Histidine ammonia-lyase (EC 4.3.1.3)): 9 of 10 genomes (mlr8321, NGR_b13260, BMEII0367, Atu3933, pRL110205, bll6242, Meso_2985, BBta_6451, RHE_PE00072)
- hutU (Urocanate hydratase (EC 4.2.1.49)): 9 of 10 genomes (mlr8323, NGR_b13240, BMEII0365, Atu3931, pRL110203, bll6241, Meso_2983, BBta_6450, RHE_PE00070)
- hutD (Conserved hypothetical protein related to histidine degradation): 8 of 10 genomes (mlr8324, NGR_c27440, BMEII0364, Atu3929, pRL110202, Meso_2982, SMc00667, RHE_PE00069)
- hutG (N-formylglutamate deformylase (EC 3.5.1.68)): 7 of 10 genomes (mlr8322, NGR_b13250, BMEII0366, Atu3932, pRL110204, Meso_2984, RHE_PE00071)
- hutX (Histidine ABC transporter, histidine-binding protein (TC 3.A.1)): 3 of 10 genomes (NGR_c27400, Atu3800, SMc00672)
- hutW (Histidine ABC transporter, permease protein (TC 3.A.1)): 3 of 10 genomes (NGR_c27410, Atu3801, SMc00671)
- hutV (Histidine ABC transporter, ATP-binding protein (TC 3.A.1)): 3 of 10 genomes (NGR_c27420, Atu3802, SMc00670)
- hutH2 (Histidine ammonia-lyase (EC 4.3.1.3)): 3 of 10 genomes (NGR_c27430, Atu3803, SMc00669)
- hisX (Putative histidine ABC transporter, substrate binding protein): 3 of 10 genomes (Atu0157, blr6246, BBta_6455)
- hisY (Putative histidine ABC transporter, permease protein): 3 of 10 genomes (Atu0158, blr6247, BBta_6456)
- hisZ (Putative histidine ABC transporter, ATPase protein): 3 of 10 genomes (Atu0159, blr6248, BBta_6457)
- COG1028 (FabG) (Short-chain alcohol dehydrogenase): 2 of 10 genomes (mlr7106, SMa0389)
- hisD (Histidinol dehydrogenase (EC 1.1.1.23)): 2 of 10 genomes (mlr7107, SMa0398)
- COG1063 (Tdh) (Zn-dependent dehydrogenase): 2 of 10 genomes (mlr7108, SMa0400)
- SMa0403 (hypothetical protein): 2 of 10 genomes (mlr7111, SMa0403)
- hisC (Histidinol-phosphate aminotransferase): 2 of 10 genomes (mll7105, SMa0387)
- COG596 (MhpC) (Putative hydrolases or acyltransferases (alpha/beta hydrolase superfamily)): 1 of 10 genomes (Atu3930)
- COG834 (HisJ) (ABC amino acid transporter, periplasmic binding protein): 1 of 10 genomes (pRL100360)
- COG4160 (ArtM) (ABC amino acid transporter, permease component): 1 of 10 genomes (pRL100359)
- COG765 (HisM) (ABC amino acid transporter, permease component): 1 of 10 genomes (pRL100358)
- COG1126 (GlnQ) (ABC amino acid transporter, ATPase component): 1 of 10 genomes (pRL100357)
- COG3314 (Predicted histidine uptake transporter): 1 of 10 genomes (SMc00668)
- COG3842 (PotA) (ABC transporter, ATPase component): 1 of 10 genomes (SMa0391)
- COG687 (PotD) (ABC transporter, periplasmic binding protein): 1 of 10 genomes (SMa0392)
- COG1176 (PotB) (ABC transporter, permease component): 1 of 10 genomes (SMa0394)
- COG1177 (PotC) (ABC transporter, permease component): 1 of 10 genomes (SMa0396)

Regulog: HutC - Rhizobiales
Biological process: Histidine utilization
Effector: cis-Urocanic acid
Regulator family: GntR/Others
